Pathway figure: Integrated schematic illustrating the multiscale challenges and design strategies for practical lithium–sulfur batteries
Paper: Practical Lithium–Sulfur Batteries: An Integrated Design Roadmap from High‐Loading Cathodes to High‐Energy Pouch Cells. Shihzad Shakil, et al. Adv Sci (Weinh). 2026 Jun;13(33). PMC13271620, F1

Caption: Integrated schematic illustrating the multiscale challenges and design strategies for practical lithium–sulfur batteries. The diagram links nanoscale sulfur redox chemistry (S8 → Li2SX → Li2S), electrode‐level porous host design with high sulfur loading, and device‐level pouch cell architecture. Key physical, chemical, and system challenges are highlighted, while three integrated research frontiers scale‐up, electrolyte–cathode synergy, and AI/ML‐driven design are presented as the pathway toward practical high‐energy‐density Li–S batteries. Original synthesis by authors
